PHOSPHO-BAES (cpd29490) in ModelSEED biochemistry

Formed in:
- ATP + BAES-MONOMER <=> ADP + PHOSPHO-BAES (rxn27730)
Consumed in:
- BAER-MONOMER + PHOSPHO-BAES <=> BAES-MONOMER + PHOSPHO-BAER (rxn27729)